Participants:
- 1-(9Z-octadecenoyl)-2-(5Z,8Z,11Z,14Z-eicosatetraenoyl)-sn-glycerol [1-oleoyl-2-arachidonoyl-sn-glycerol]: CHEBI:75449; formula C41H70O5, charge 0; SMILES CCCCC/C=C\C/C=C\C/C=C\C/C=C\CCCC(=O)O[C@@H](CO)COC(=O)CCCCCCC/C=C\CCCCCCCC
- H2O [water]: CHEBI:15377; formula H2O, charge 0; SMILES O
- 2-(5Z,8Z,11Z,14Z-eicosatetraenoyl)-glycerol [2-arachidonoylglycerol]: CHEBI:52392; formula C23H38O4, charge 0; SMILES CCCCC/C=C\C/C=C\C/C=C\C/C=C\CCCC(=O)OC(CO)CO
- (9Z)-octadecenoate [oleate]: CHEBI:30823; formula C18H33O2, charge -1; SMILES CCCCCCCC/C=C\CCCCCCCC(=O)[O-]
- H(+) [hydron]: CHEBI:15378; formula H, charge 1; SMILES [H+]
Reaction SMILES (left to right): CCCCC/C=C\C/C=C\C/C=C\C/C=C\CCCC(=O)O[C@@H](CO)COC(=O)CCCCCCC/C=C\CCCCCCCC.[H]O[H]>>[H]C(CO)(CO)OC(=O)CCC/C=C\C/C=C\C/C=C\C/C=C\CCCCC.CCCCCCCC/C=C\CCCCCCCC(=O)[O-].[H+]
Status: approved, chemically balanced.

Enzymes curated in Swiss-Prot (6 proteins, 3 organisms):
- Homo sapiens (Human): DAGLB, Diacylglycerol lipase-beta (Q8NCG7; physiological direction left-to-right; experimental; PMID:14610053); DAGLA, Diacylglycerol lipase-alpha (Q9Y4D2; physiological direction left-to-right; experimental; PMID:14610053)
- Mus musculus (Mouse): Dagla, Diacylglycerol lipase-alpha (Q6WQJ1; physiological direction left-to-right; by similarity); Daglb, Diacylglycerol lipase-beta (Q91WC9; by similarity)
- Rattus norvegicus (Rat): Daglb, Diacylglycerol lipase-beta (P0C1S9; physiological direction left-to-right; by similarity); Dagla, Diacylglycerol lipase-alpha (Q5YLM1; physiological direction left-to-right; by similarity)

Literature: PMID:14610053

These participants make up RHEA:38515: 1-(9Z-octadecenoyl)-2-(5Z,8Z,11Z,14Z-eicosatetraenoyl)-sn-glycerol + H2O = 2-(5Z,8Z,11Z,14Z-eicosatetraenoyl)-glycerol + (9Z)-octadecenoate + H(+)
Gene Ontology function: GO:0120516 diacylglycerol lipase activity
Specific form of: a 1,2-diacyl-sn-glycerol + H2O = a 2-acylglycerol + a fatty acid + H(+) (RHEA:33275)
